Ligand: [3H]RX821002
Type: synthetic organic

Targets:
- α2A-adrenoceptor [ADRA2A] (antagonist; pKd 8.3-9.5; human; PMID 8819505, 7908642, 35224877)
- α2B-adrenoceptor [ADRA2B] (antagonist; pKd 8.0-8.1; human; PMID 8819505, 7908642, 35224877)
- α2C-adrenoceptor [ADRA2C] (antagonist; pKd 8.2-9.2; human; PMID 8819505, 7908642, 35224877)